Text mining of the figure suggests these Mus musculus genes: mct1, Iac, cod

Caption: The Astrocyte to Neuron Lactate Shuttle. Astrocytes take up glucose from the blood capillaries via glucose transporters (GLUTs). In astrocytes, glucose is either stored as glycogen or metabolized to pyruvate in the glycolysis. Pyruvate is then converted to lactate by the oxidoreductase lactate dehydrogenase (LDH) isoform 5 (LDH5). The lactate is transferred from astrocytes to neurons by the monocarboxylate transporters (MCTs) MCT1, MCT2, and MCT4 in cotransport with a proton. MCT transport activity was found to be facilitated by interaction with the carbonic anhydrases (CAs) CAII and CAIV, which catalyze the equilibrium of H+, HCO3– and CO2 both intra- and extracellularly, and by the activity of the electrogenic sodium-bicarbonate cotransporter NBCe1. In neurons, lactate is converted back to pyruvate by LDH1 and transferred into mitochondria for aerobic energy production in the tricarboxylic acid cycle (TCA). In addition, glucose is directly taken up into neurons where it can either serve as energy source in the glycolysis or is shuttled into the pentose phosphate pathway (PPP) for production of NADPH and cellular building blocks like ribose-6-phosphate.
Paper: Energy Dynamics in the Brain: Contributions of Astrocytes to Metabolism and pH Homeostasis. Joachim W. Deitmer, et al. Front Neurosci. 2019;13:1301. PMC6909239, F1
Pathway figure: The Astrocyte to Neuron Lactate Shuttle
